(2R,3R)-APDC
Type: synthetic organic

Targets:
mGlu2 receptor [GRM2] (agonist, full agonist; pKi 5.0; human; PMID 10530814)
mGlu3 receptor [GRM3] (agonist, full agonist; pKi 5.3; human; PMID 10530814)